2,3,7,8-tetrachlorodibenzofuran
Pusa sibirica, Comparative Toxicogenomics Database, MeSH C014211

2,3,7,8-tetrachlorodibenzofuran results in increased expression of mRNA:
- AHR (PMID 16111922)

2,3,7,8-tetrachlorodibenzofuran results in decreased expression of mRNA:
- ARNT (PMID 16111922)
